3 reactions in ModelSEED biochemistry, ordered through shared intermediates.

1. S-Adenosyl-L-methionine + Caffeoyl-CoA <=> S-Adenosyl-homocysteine + H+ + Feruloyl-CoA
  S-Adenosyl-L-methionine:caffeoyl-CoA 3-O-methyltransferase, rxn01426; EC 2.1.1.104
2. O2 + 2-Oxoglutarate + Feruloyl-CoA => CO2 + Succinate + 6'-hydroxyferuloyl-CoA
  feruloyl-coA 6'-hydroxylase, rxn22795; EC 1.14.11.-
3. 6'-hydroxyferuloyl-CoA => CoA + Scopoletin
  RXN-12350.c, rxn22796

Name of this MetaCyc pathway: scopoletin biosynthesis
Classes: Coumarin Biosynthesis; Phenylpropanoid Derivative Biosynthesis; Secondary Metabolite Biosynthesis
Contained in: coumarins biosynthesis (engineered)